Organisms with evidence: Escherichia coli str. K-12 substr. MG1655, Caulobacter vibrioides NA1000, Chlamydia trachomatis
Source: MetaCyc

Reactions in order:
1. UDP-N-acetyl-α-D-glucosamine + a (3R)-3-hydroxytetradecanoyl-[acp] => UDP-3-O-[(3R)-3-hydroxymyristoyl]-N-acetyl-α-D-glucosamine + a soluble [acyl-carrier protein] (EC 2.3.1.129)
   enzyme: acyl-[acyl-carrier-protein]—UDP-N-acetylglucosamine O-acyltransferase [Escherichia coli], encoded by lpxA (b0181); located in cytosol
2. UDP-3-O-[(3R)-3-hydroxymyristoyl]-N-acetyl-α-D-glucosamine + H2O => UDP-3-O-(3-hydroxymyristoyl)-α-D-glucosamine + acetate (EC 3.5.1.108)
   enzyme: UDP-3-O-acyl-N-acetylglucosamine deacetylase [Escherichia coli], encoded by lpxC (b0096); inhibited by dipicolinate, Zn2+, EDTA, N-ethylmaleimide; located in cytosol
3. a (3R)-3-hydroxytetradecanoyl-[acp] + UDP-3-O-(3-hydroxymyristoyl)-α-D-glucosamine => UDP-2-N,3-O-bis[(3R)-3-hydroxytetradecanoyl]-α-D-glucosamine + a soluble [acyl-carrier protein] + H+ (EC 2.3.1.191)
   enzyme: UDP-3-O-(3-hydroxymyristoyl)glucosamine N-acyltransferase [Escherichia coli], encoded by lpxD (b0179); inhibited by Mg2+, a soluble [acyl-carrier protein], Ca2+; located in cytosol
4. H2O + UDP-2-N,3-O-bis[(3R)-3-hydroxytetradecanoyl]-α-D-glucosamine => 2 H+ + lipid X (E. coli) + UMP (EC 3.6.1.54)
   enzyme: UDP-2,3-diacylglucosamine diphosphatase [Caulobacter vibrioides NA1000], encoded by lpxI (A0A0H3C8Q1); cofactors: Mg2+
   enzyme: UDP-2,3-diacylglucosamine diphosphatase [Escherichia coli], encoded by lpxH (b0524); cofactors: Mn2+; inhibited by 1-(5-((4-(3-(trifluoromethyl) phenyl)piperazin-1-yl) sulfonyl) indolin-1-yl) ethan-1-one; located in inner membrane (sensu Gram-negative Bacteria), cytosol
   enzyme: UDP-2,3-diacylglucosamine diphosphatase [Chlamydia trachomatis], encoded by lpxG (CT_461); cofactors: Mn2+
5. lipid X (E. coli) + UDP-2-N,3-O-bis[(3R)-3-hydroxytetradecanoyl]-α-D-glucosamine => lipid A disaccharide (E. coli) + UDP + H+ (EC 2.4.1.182)
   enzyme: lipid A disaccharide synthase [Escherichia coli], encoded by lpxB (b0182); located in inner membrane (sensu Gram-negative Bacteria), cytosol
6. lipid A disaccharide (E. coli) + ATP => lipid IVA (E. coli) + ADP + H+ (EC 2.7.1.130)
   enzyme: tetraacyldisaccharide 4'-kinase [Escherichia coli], encoded by lpxK (b0915); cofactors: Mg2+; activated by a cardiolipin; located in cytosol, inner membrane (sensu Gram-negative Bacteria)

Genes (8): lpxA, lpxC, lpxD, lpxI, lpxH, lpxG, lpxB, lpxK

This is the pathway lipid IVA biosynthesis (E. coli)

Identifier: NAGLIPASYN-PWY
Synonyms: lipid-A-precursor biosynthesis (E. coli)
Pathway class: Lipid IVA Biosynthesis
Part of: superpathway of (Kdo)2-lipid A biosynthesis; superpathway of Kdo2-lipid A biosynthesis
Linked pathways: UDP-N-acetyl-α-D-glucosamine -> UDP-N-acetyl-D-glucosamine biosynthesis I; lipid IVA (E. coli) -> Kdo transfer to lipid IVA (E. coli); a (3R)-3-hydroxytetradecanoyl-[acp] -> palmitate biosynthesis II (type II fatty acid synthase)
Expected taxonomic range: Pseudomonadota

Summary:
Lipopolysaccharides (LPS) were isolated from four species of cyanobacteria (Anabaena flos-aquae UTEX 1444. A. cylindrica, Oscillatoria tenuis, and O. brevis) frequently occurring in drinking-water supplies. The cyanobacterial LPS contained glucose, xylose, mannose, and rhamnose, but differed from the LPS derived from most gram-negative bacteria because of the variable presence of 2-keto-3-deoxyoctonate, heptose, galactose, and glucosamine.

Cyanobacterial lipid A is characterized by long-chain saturated and unsaturated fatty acids and hydroxy fatty acids which show great diversity. Unlike lipid A from heterotrophic gram-negative bacteria, lipid A from cyanobacteria usually lacks phosphates. The detection of distinct O-antigen chemotypes indicates that LPS may be used for taxonomic classification. Isolated cyanobacterial LPS always induced Limulus amoebocyte lysate gelation. A. flos-aquae LPS gave a positive Schwartzman reaction. Endotoxins from A. cylindrica and O. brevis were toxic to mice when injected intraperitoneally. The cyanobacterial endotoxins showed generally lower biological activity than did LPS derived from common heterotrophic gram-negative bacteria. Nevertheless, cyanobacteria in algal blooms may be a significant source of endotoxins in water supplies [PMID 6798930].
